MNXR172436: flavin reductase (NADPH)

Reaction: Flavin reductase-NADPH complex (MNXM1099909) = Flavin reductase (MNXM1099910) + NADPH (MNXM738702)
Not balanced or not checked.
Compounds:
- Flavin reductase-NADPH complex (MNXM1099909; sabiorkM:30455)
- Flavin reductase (MNXM1099910; sabiorkM:30456)
- NADPH (MNXM738702; chebi:57783), C21H26N7O17P3, charge -4, SMILES NC(=O)C1=CN([C@@H]2O[C@H](COP(=O)([O-])OP(=O)([O-])OC[C@H]3O[C@@H](N4C=NC5=C4N=CN=C5N)[C@H](OP(=O)([O-])[O-])[C@@H]3O)[C@@H](O)[C@H]2O)C=CC1
EC numbers: 1.5.1.30 (flavin reductase (NADPH))

The same reaction in each source database:
- SABIO-RK 14591: NADPH + Flavin reductase = Flavin reductase-NADPH complex
